Pathway figure: Microbial cytosine deaminase is a programmable anticancer prodrug mediating enzyme: antibody, and gene directed enzyme prodrug therapy
Paper: Microbial cytosine deaminase is a programmable anticancer prodrug mediating enzyme: antibody, and gene directed enzyme prodrug therapy. Ashraf S.A. El-Sayed, et al. Heliyon. 2022 Sep;8(9):e10660. PMC9508425, F1

Caption: Proposed metabolic pathway of cytosine.
